# sterol 22-desaturase
KEGG ortholog K09832
Symbol: CYP710A
EC: 1.14.19.41

Reactions catalysed
beta-Sitosterol + NADPH + H+ + Oxygen <=> Stigmasterol + NADP+ + 2 H2O (R07489)
24-epi-Campesterol + NADPH + H+ + Oxygen <=> Brassicasterol + NADP+ + 2 H2O (R11097)

Pathways
Steroid biosynthesis (map00100)
Metabolic pathways (map01100)
Biosynthesis of secondary metabolites (map01110)

Functional classification
KEGG Orthology (KO) > Brite Hierarchies > Protein families: metabolism > Cytochrome P450
Enzymes > 1. Oxidoreductases > 1.14  Acting on paired donors, with incorporation or reduction of molecular oxygen > 1.14.19  With oxidation of a pair of donors resulting in the reduction of O2 to two molecules of water > 1.14.19.41  sterol 22-desaturase
Cytochrome P450 > Cytochrome P450, plant type > CYP710 family

Genes in model organisms
Arabidopsis thaliana (thale cress): CYP710A3, CYP710A4, CYP710A2, CYP710A1
Oryza sativa japonica (Japanese rice): 4325562, 4325563, 4325564, 9267882

Cross-references
COG: COG2124
GO: 0000249

References
Morikawa T et al. Cytochrome P450 CYP710A encodes the sterol C-22 desaturase in Arabidopsis and tomato. Plant Cell 18:1008-22 (2006) PMID:16531502 [CYP710A1 CYP710A2]
